# LIG1
Type: protein
Organism: Homo sapiens
Identifier: P18858
Protein name: DNA ligase 1

Curated causal relations that act on it:
- CDK1 (Cyclin-dependent kinase 1) up-regulates the activity of LIG1 by phosphorylation at Ser76 (EEEDEALsPAKGQKP).
  Evidence (PMID 12851383; Homo sapiens, HeLa cell): We show that three residues (ser51, ser76, and ser91), which are part of cyclin-dependent kinase sites, are phosphorylated in a cell cycle-dependent manner.
- CDK2 (Cyclin-dependent kinase 2) up-regulates the activity of LIG1 by phosphorylation at Ser51 (GVVSESDsPVKRPGR), Ser91 (ALDCSQVsPPRPATS), Ser76 (EEEDEALsPAKGQKP).
  Evidence (PMID 12851383; Homo sapiens, HeLa cell): Thus, phosphorylation of serine 51 on hligi plays a critical role in regulating the interaction between hligi and rfc, which is required for efficient dna replication and repair.
  Evidence (PMID 12851383; Homo sapiens, HeLa cell): We show that three residues (ser51, ser76, and ser91), which are part of cyclin-dependent kinase sites, are phosphorylated in a cell cycle-dependent manner.
- CSNK2A1 (Casein kinase II subunit alpha) up-regulates the activity of LIG1 by phosphorylation at Ser66 (KAARVLGsEGEEEDE).
  Evidence (PMID 12851383; Homo sapiens, HeLa cell): Moreover, these data confirmed the occurrence of Ser66 phosphorylation, which was previously studied with a specific monoclonal antibody (23).
- miR-325 (microRNA) destabilizes LIG1 by post transcriptional regulation.
  Evidence (PMID 39231317; Homo sapiens, A-549 cell): MiR-325 Supresses Cell Proliferation and Migration in Non-Small Cell Lung Cancer via Targeting DNA Ligase 1 (LIG1)